Category: ADGRL
Organism: Homo sapiens
Source: CellChatDB complex, pathway

Members (14):
ADGRL1, ADGRL2, ADGRL3, FLRT1, FLRT2, FLRT3, NRXN1, NRXN2, NRXN3, TENM1, TENM2, TENM3, TENM4, UNC5A